Organism: Cryptococcus neoformans H99
Source: YEASTRACT+
Targets: 469 genes: 0 with DNA binding evidence, 469 with expression evidence, 0 with both
Sign: positive means that the factor raises the gene's expression

Microarray analysis - TF Over-expression vs WT (indirect evidence; PMID 27866167). Strain H99. Condition: Grown in 50 mL YPD at 30 °C for 16 h, subcultured (2.5 mL into 50 mL fresh YPD) and grown at 30 °C for 4 h to OD600 ≈1.0 (exponential growth). Transcription factor gene overexpression. Genes positively regulated (248):
CNAG_07308, CNAG_00074, CNAG_00091, CNAG_00176, CNAG_07319, CNAG_07347, CNAG_00306, CNAG_00308, CNAG_00310, CNAG_00407, CNAG_00435, CNAG_00456, CNAG_00465, CNAG_00499, CNAG_00500, CNAG_00531, CNAG_00546, CNAG_07367, CNAG_07368, CNAG_00573, CNAG_00647, CNAG_00649, CNAG_00673, CNAG_00678, CNAG_00686,
CNAG_00700, CNAG_00732, CNAG_00791, CNAG_00810, CNAG_00848, CNAG_06800, CNAG_06759, CNAG_06712, CNAG_03612, CNAG_03618, CNAG_03623, CNAG_03662, CNAG_03667, CNAG_03677, CNAG_03705, CNAG_03709, CNAG_03738, CNAG_03742, CNAG_03824, CNAG_03836, CNAG_03876, CNAG_03900, CNAG_03941, CNAG_03974, CNAG_03978,
CNAG_03982, CNAG_03983, CNAG_03996, CNAG_03999, CNAG_04017, CNAG_03058, CNAG_03040, CNAG_03034, CNAG_03012, CNAG_03007, CNAG_03002, CNAG_07508, CNAG_02935, CNAG_02928, CNAG_02877, CNAG_02851, CNAG_02850, CNAG_02815, CNAG_02814, CNAG_02812, CNAG_02790, CNAG_02775, CNAG_02751, CNAG_02748, CNAG_02730,
CNAG_02722, CNAG_02673, CNAG_02664, CNAG_02655, CNAG_07547, CNAG_07551, CNAG_02579, CNAG_06908, CNAG_06923, CNAG_04953, CNAG_04969, CNAG_04981, CNAG_07808, CNAG_05155, CNAG_05156, CNAG_05167, CNAG_05190, CNAG_05260, CNAG_05265, CNAG_06866, CNAG_01446, CNAG_01364, CNAG_01348, CNAG_01267, CNAG_01261,
CNAG_01239, CNAG_01230, CNAG_01216, CNAG_01164, CNAG_01155, CNAG_01138, CNAG_01125, CNAG_01112, CNAG_01109, CNAG_01102, CNAG_01097, CNAG_07442, CNAG_01055, CNAG_01052, CNAG_01049, CNAG_01046, CNAG_01044, CNAG_01031, CNAG_01027, CNAG_01010, CNAG_00995, CNAG_00988, CNAG_00984, CNAG_00925, CNAG_00897,
CNAG_00879, CNAG_02543, CNAG_02508, CNAG_02484, CNAG_07625, CNAG_02478, CNAG_02455, CNAG_02360, CNAG_02335, CNAG_02300, CNAG_02294, CNAG_02263, CNAG_02230, CNAG_02219, CNAG_02189, CNAG_02134, CNAG_02133, CNAG_02129, CNAG_02084, CNAG_02081, CNAG_02070, CNAG_02069, CNAG_02030, CNAG_06533, CNAG_06576,
CNAG_06578, CNAG_06621, CNAG_06668, CNAG_05682, CNAG_05685, CNAG_05737, CNAG_05799, CNAG_05820, CNAG_05878, CNAG_05899, CNAG_05909, CNAG_05913, CNAG_07702, CNAG_03142, CNAG_03143, CNAG_03146, CNAG_03223, CNAG_03260, CNAG_03314, CNAG_03433, CNAG_03492, CNAG_03516, CNAG_07746, CNAG_04106, CNAG_04171,
CNAG_04186, CNAG_04209, CNAG_04215, CNAG_04273, CNAG_04314, CNAG_04322, CNAG_04323, CNAG_04379, CNAG_04459, CNAG_04886, CNAG_04878, CNAG_04862, CNAG_04857, CNAG_04846, CNAG_04839, CNAG_04752, CNAG_04715, CNAG_04657, CNAG_04636, CNAG_04586, CNAG_01504, CNAG_01539, CNAG_01562, CNAG_01572, CNAG_01577,
CNAG_01632, CNAG_01681, CNAG_01721, CNAG_01735, CNAG_01744, CNAG_01751, CNAG_01753, CNAG_01772, CNAG_01817, CNAG_01854, CNAG_01961, CNAG_01981, CNAG_01985, CNAG_02006, CNAG_02008, CNAG_05994, CNAG_06000, CNAG_06063, CNAG_06081, CNAG_06096, CNAG_06098, CNAG_06138, CNAG_06168, CNAG_06220, CNAG_06240,
CNAG_06404, CNAG_06414, CNAG_06422, CNAG_06428, CNAG_06460, CNAG_06501, CNAG_05387, CNAG_05398, CNAG_05425, CNAG_05458, CNAG_05462, CNAG_05480, CNAG_05497, CNAG_05509, CNAG_05515, CNAG_05546, CNAG_05590, CNAG_05595, CNAG_05602, CNAG_05623, CNAG_05627, CNAG_05631, CNAG_05658

Microarray analysis - TF Over-expression vs WT (indirect evidence; PMID 27866167). Strain H99. Condition: Grown in 50 mL YPD at 30 °C for 16 h, subcultured (2.5 mL into 50 mL fresh YPD) and grown at 30 °C for 4 h to OD600 ≈1.0 (exponential growth). Transcription factor gene overexpression. Genes negatively regulated (221):
CNAG_00049, CNAG_00061, CNAG_00063, CNAG_00166, CNAG_00233, CNAG_00234, CNAG_00237, CNAG_00345, CNAG_00357, CNAG_00458, CNAG_00467, CNAG_00529, CNAG_00533, CNAG_00539, CNAG_00551, CNAG_00600, CNAG_00643, CNAG_00719, CNAG_07382, CNAG_00752, CNAG_00774, CNAG_00808, CNAG_06793, CNAG_06764, CNAG_06737,
CNAG_06731, CNAG_06709, CNAG_03598, CNAG_03604, CNAG_03606, CNAG_03627, CNAG_03682, CNAG_03714, CNAG_03734, CNAG_03767, CNAG_03832, CNAG_03866, CNAG_03875, CNAG_03888, CNAG_03891, CNAG_03897, CNAG_03898, CNAG_03944, CNAG_03959, CNAG_03961, CNAG_03986, CNAG_04028, CNAG_04045, CNAG_04052, CNAG_04064,
CNAG_03072, CNAG_03022, CNAG_02990, CNAG_02974, CNAG_02948, CNAG_02925, CNAG_02905, CNAG_02903, CNAG_02876, CNAG_02874, CNAG_02873, CNAG_02857, CNAG_07518, CNAG_02816, CNAG_02801, CNAG_02763, CNAG_02761, CNAG_02736, CNAG_02715, CNAG_02710, CNAG_02700, CNAG_07545, CNAG_07558, CNAG_06896, CNAG_06927,
CNAG_04934, CNAG_04977, CNAG_04978, CNAG_04989, CNAG_05009, CNAG_07804, CNAG_07805, CNAG_05112, CNAG_05216, CNAG_05226, CNAG_05290, CNAG_05315, CNAG_06839, CNAG_06815, CNAG_07004, CNAG_07410, CNAG_07015, CNAG_01413, CNAG_01391, CNAG_01390, CNAG_01389, CNAG_01373, CNAG_01340, CNAG_01330, CNAG_07427,
CNAG_01270, CNAG_01253, CNAG_01212, CNAG_01197, CNAG_01195, CNAG_01171, CNAG_07439, CNAG_01156, CNAG_01151, CNAG_01115, CNAG_01009, CNAG_00989, CNAG_00977, CNAG_07445, CNAG_02520, CNAG_02503, CNAG_02502, CNAG_02442, CNAG_02440, CNAG_02419, CNAG_02383, CNAG_02372, CNAG_02323, CNAG_02208, CNAG_02177,
CNAG_02174, CNAG_02127, CNAG_02124, CNAG_02110, CNAG_02022, CNAG_06628, CNAG_06644, CNAG_05689, CNAG_05698, CNAG_05752, CNAG_05756, CNAG_05768, CNAG_05792, CNAG_05807, CNAG_05819, CNAG_05825, CNAG_05826, CNAG_05831, CNAG_05847, CNAG_05854, CNAG_05932, CNAG_03109, CNAG_03120, CNAG_03129, CNAG_03291,
CNAG_03301, CNAG_03325, CNAG_03347, CNAG_03358, CNAG_03388, CNAG_03438, CNAG_03524, CNAG_03550, CNAG_03557, CNAG_04159, CNAG_04179, CNAG_04257, CNAG_04263, CNAG_04327, CNAG_04452, CNAG_04456, CNAG_04521, CNAG_04895, CNAG_04851, CNAG_04844, CNAG_07848, CNAG_04769, CNAG_04710, CNAG_04698, CNAG_04649,
CNAG_04637, CNAG_01464, CNAG_01479, CNAG_01481, CNAG_01496, CNAG_01507, CNAG_01553, CNAG_01568, CNAG_01642, CNAG_01669, CNAG_01696, CNAG_01709, CNAG_01711, CNAG_01733, CNAG_01756, CNAG_01770, CNAG_01790, CNAG_01833, CNAG_01834, CNAG_01869, CNAG_01875, CNAG_01878, CNAG_01879, CNAG_01881, CNAG_01890,
CNAG_01923, CNAG_01946, CNAG_06029, CNAG_06051, CNAG_06076, CNAG_06103, CNAG_06106, CNAG_06158, CNAG_06227, CNAG_06244, CNAG_06405, CNAG_06436, CNAG_06484, CNAG_05379, CNAG_05442, CNAG_05464, CNAG_05468, CNAG_05533, CNAG_05548, CNAG_05558, CNAG_05638

Regulon: CNAG_04036 regulon
Systematic name: CNAG_04036
Product: hypothetical protein
